Organism: Carboxydothermus hydrogenoformans (strain ATCC BAA-161 / DSM 6008 / Z-2901)

Member: Acyl carrier protein, gene acpP (CHY_1446), UniProt Q3AC56
  Location: Cytoplasm
  Function: Carrier of the growing fatty acid chain in fatty acid biosynthesis.
  Evidence for the pathway: by sequence model

Pathway: fatty acid biosynthesis (lipid metabolism) in Carboxydothermus hydrogenoformans (strain ATCC BAA-161 / DSM 6008 / Z-2901).
